Cyclosporine (part 2 of 3)
Rattus norvegicus, Comparative Toxicogenomics Database, MeSH D016572

- Cyclosporine inhibits the reaction [ginsenoside Rb1 inhibits the reaction [alpha-Chlorohydrin results in decreased expression of PARK protein]] (PMID 38373586)
- Cyclosporine inhibits the reaction [Paraquat results in increased cleavage of PARP1 protein] (PMID 25947082)
- Cyclosporine inhibits the reaction [ginsenoside Rb1 inhibits the reaction [alpha-Chlorohydrin results in decreased expression of PINK1 protein]] (PMID 38373586)
- Cyclosporine inhibits the reaction [Rosiglitazone results in increased expression of PPARG protein] (PMID 17461532)
- Rosiglitazone inhibits the reaction [Cyclosporine results in decreased expression of PPARG mRNA] (PMID 17461532)
- Rosiglitazone inhibits the reaction [Cyclosporine results in decreased expression of PPARG protein] (PMID 17461532)
- Cyclosporine inhibits the reaction [Ionomycin results in increased expression of PPARGC1A mRNA] (PMID 17516843)
- Cyclosporine inhibits the reaction [SLC25A3 protein binds to PPIF protein] (PMID 18667415)
- Cyclosporine promotes the reaction [Auranofin results in increased oxidation of PPIF protein] (PMID 26975474)
- Cyclosporine promotes the reaction [Auranofin results in increased oxidation of PRDX3 protein] (PMID 26975474)
- Phenylephrine inhibits the reaction [Cyclosporine results in increased expression of PRKG1 mRNA] (PMID 16378109)
- Phenylephrine inhibits the reaction [Cyclosporine results in increased expression of PRKG1 protein] (PMID 16378109)
- Celecoxib inhibits the reaction [Cyclosporine results in decreased expression of PTGS2 protein] (PMID 24462674)
- [Cyclosporine co-treated with Thioctic Acid] promotes the reaction [Acetic Acid results in increased expression of PTGS2 mRNA] (PMID 26276312)
- Cyclosporine inhibits the reaction [Acetic Acid results in increased expression of PTGS2 mRNA] (PMID 26276312)
- Cyclosporine inhibits the reaction [Thioctic Acid inhibits the reaction [Acetic Acid results in increased expression of PTGS2 mRNA]] (PMID 26276312)
- Thioctic Acid inhibits the reaction [Cyclosporine inhibits the reaction [Acetic Acid results in increased expression of PTGS2 mRNA]] (PMID 26276312)
- Cyclosporine inhibits the reaction [[sodium arsenite results in increased abundance of Arsenic] which results in increased expression of RCAN1 mRNA] (PMID 33481702)
- 3-(4-methylphenylsulfonyl)-2-propenenitrile inhibits the reaction [Cyclosporine affects the localization of RELA protein] (PMID 25772258)
- Ascorbic Acid inhibits the reaction [Cyclosporine results in increased expression of RELA protein] (PMID 19391111)
- S-allylcysteine inhibits the reaction [Cyclosporine results in increased expression of RELA protein] (PMID 19391111)
- SB 203580 inhibits the reaction [Cyclosporine affects the localization of RELA protein] (PMID 25772258)
- U 0126 inhibits the reaction [Cyclosporine affects the localization of RELA protein] (PMID 25772258)
- Curcumin inhibits the reaction [Cyclosporine results in decreased expression of SIRT1 protein] (PMID 32569592)
- [Cyclosporine results in decreased activity of SLC10A1 protein] which results in decreased uptake of Taurocholic Acid (PMID 33307820)
- Cyclosporine inhibits the reaction [cypermethrin promotes the reaction [SNCA protein binds to SNCA protein]] (PMID 25370934)
- Cyclosporine inhibits the reaction [cypermethrin results in increased expression of SNCA protein] (PMID 25370934)
- Cyclosporine inhibits the reaction [ginsenoside Rb1 inhibits the reaction [alpha-Chlorohydrin results in increased expression of SQSTM1 protein]] (PMID 38373586)
- Cyclosporine inhibits the reaction [Isoproterenol results in increased phosphorylation of and results in increased expression of STAT3 protein] (PMID 19299911)
- Cyclosporine inhibits the reaction [Phenylephrine results in increased phosphorylation of and results in increased expression of STAT3 protein] (PMID 19299911)
- Celecoxib inhibits the reaction [Cyclosporine results in increased expression of TGFB1 protein] (PMID 24462674)
- [Ciprofloxacin co-treated with Cyclosporine] results in decreased expression of TGFB1 mRNA (PMID 18337667)
- Cyclosporine inhibits the reaction [Thioacetamide results in increased expression of TGFB1 mRNA] (PMID 15770714)
- Cyclosporine inhibits the reaction [Thioctic Acid promotes the reaction [Acetic Acid results in increased expression of TGFB1 mRNA]] (PMID 26276312)
- Cyclosporine results in decreased expression of and results in decreased secretion of TGFB1 protein (PMID 28886988)
- Vitamin E inhibits the reaction [Cyclosporine results in increased secretion of TGFB1 protein] (PMID 15001429)
- [Thioacetamide co-treated with Cyclosporine] results in increased expression of TGFBR1 protein (PMID 15770714)
- Cyclosporine inhibits the reaction [Puromycin Aminonucleoside results in increased expression of TJP1 protein] (PMID 15744817)
- allicin inhibits the reaction [Cyclosporine results in increased expression of TNF protein] (PMID 27596067)
- [Ciprofloxacin co-treated with Cyclosporine] results in decreased expression of TNF mRNA (PMID 18337667)
- Cyclosporine inhibits the reaction [Thioctic Acid inhibits the reaction [Acetic Acid results in increased expression of TNF protein]] (PMID 26276312)
- Cyclosporine inhibits the reaction [Ionomycin promotes the reaction [Tetradecanoylphorbol Acetate results in increased expression of TNFRSF4 protein]] (PMID 9766631)
- Cyclosporine inhibits the reaction [Ionomycin results in increased expression of TNFRSF4 protein] (PMID 9766631)
- Cyclosporine inhibits the reaction [Thapsigargin results in increased expression of TRPC3 mRNA] (PMID 19244478)
- Cyclosporine affects the reaction [resiniferatoxin affects the reaction [[Sodium Chloride co-treated with benzamil] results in increased activity of TRPV1 protein]] (PMID 19553475)
- Cyclosporine promotes the reaction [Auranofin results in increased oxidation of TXN2 protein] (PMID 26975474)
- Cyclosporine inhibits the reaction [[oxophenylarsine co-treated with Calcium Chloride] results in decreased phosphorylation of UQCRFS1 protein] (PMID 16023995)
- Cyclosporine inhibits the reaction [[tert-Butylhydroperoxide co-treated with Calcium Chloride] results in decreased phosphorylation of UQCRFS1 protein] (PMID 16023995)
- Cyclosporine inhibits the reaction [Thioctic Acid results in increased expression of VEGFA mRNA] (PMID 26276312)
- Enalapril inhibits the reaction [Cyclosporine results in increased expression of VEGFA protein] (PMID 12110003)
- Losartan inhibits the reaction [Cyclosporine results in increased expression of VEGFA protein] (PMID 12110003)
- Thioctic Acid inhibits the reaction [Cyclosporine results in increased expression of VEGFA mRNA] (PMID 26276312)

Effects on cell and tissue processes:
- Ascorbic Acid inhibits the reaction [Cyclosporine results in increased acid phosphatase activity], in Serum (PMID 19391111)
- Cyclosporine results in increased acid phosphatase activity, in Serum (PMID 19391111)
- S-allylcysteine inhibits the reaction [Cyclosporine results in increased acid phosphatase activity], in Serum (PMID 19391111)
- Ascorbic Acid inhibits the reaction [Cyclosporine results in increased alkaline phosphatase activity], in Serum (PMID 19391111)
- Cyclosporine results in increased alkaline phosphatase activity, in Serum (PMID 17927767, 19391111)
- [Quercetin co-treated with Vitamin E] inhibits the reaction [Cyclosporine results in increased alkaline phosphatase activity], in Serum (PMID 17927767)
- Quercetin inhibits the reaction [Cyclosporine results in increased alkaline phosphatase activity], in Serum (PMID 17927767)
- S-allylcysteine inhibits the reaction [Cyclosporine results in increased alkaline phosphatase activity], in Serum (PMID 19391111)
- Vitamin E inhibits the reaction [Cyclosporine results in increased alkaline phosphatase activity], in Serum (PMID 17927767)
- Cyclosporine results in increased apoptotic chromosome condensation, in Myocardium (PMID 28886988)
- Cyclosporine results in decreased apoptotic DNA fragmentation, in Myocytes, Cardiac, Cells, Cultured (PMID 15345483)
- Cyclosporine results in increased apoptotic DNA fragmentation, in Neuroglia, Cell Line, Tumor (PMID 10617104)
- Cyclosporine results in increased apoptotic DNA fragmentation, in Cerebellar Cortex, Neurons, Cells, Cultured (PMID 17166486)
- Cyclosporine results in increased apoptotic DNA fragmentation, in Pituitary Gland, Cell Line (PMID 25299210)
- alsterpaullone inhibits the reaction [Cyclosporine results in increased apoptotic process], in Cerebellar Cortex, Neurons, Cells, Cultured (PMID 17166486)
- alsterpaullone inhibits the reaction [Cyclosporine results in increased apoptotic process], in PC12 Cells (PMID 17385075)
- cobaltous chloride inhibits the reaction [Cyclosporine results in increased apoptotic process], in Kidney (PMID 22343435)
- Curcumin inhibits the reaction [Cyclosporine results in increased apoptotic process], in Testis (PMID 32569592)
- Cycloheximide inhibits the reaction [Cyclosporine results in increased apoptotic process], in Cerebellar Cortex, Neurons, Cells, Cultured (PMID 17166486)
- Cyclosporine inhibits the reaction [Amyloid beta-Peptides results in increased apoptotic process], in Cell Line, Adrenal Medulla, Chromaffin Cells (PMID 9425011)
- Cyclosporine inhibits the reaction [Cocaine results in increased apoptotic process], in Fetal Heart, Myocardium, Cells, Cultured (PMID 10604926)
- Cyclosporine inhibits the reaction [Cocaine results in increased apoptotic process], in Fetus, Myocytes, Cardiac, Cells, Cultured (PMID 15365088)
- Cyclosporine inhibits the reaction [cyanoginosin LR results in increased apoptotic process], in Testis, Cells, Cultured (PMID 31157505)
- Cyclosporine inhibits the reaction [ferrous sulfate results in increased apoptotic process], in Cell Line, Adrenal Medulla, Chromaffin Cells (PMID 9425011)
- Cyclosporine inhibits the reaction [Glycochenodeoxycholic Acid results in increased apoptotic process], in Hepatocytes (PMID 12006578)
- Cyclosporine inhibits the reaction [IGF2R protein promotes the reaction [lipopolysaccharide, E. coli O26-B6 results in increased apoptotic process]], in Myoblasts, Cardiac, Cell Line, Transformed (PMID 39109785)
- Cyclosporine inhibits the reaction [lipopolysaccharide, E. coli O26-B6 promotes the reaction [IGF2R protein results in increased apoptotic process]], in Myoblasts, Cardiac, Cell Line, Transformed (PMID 39109785)
- Cyclosporine inhibits the reaction [Nitroprusside results in increased apoptotic process], in Cell Line, Adrenal Medulla, Chromaffin Cells (PMID 9425011)
- Cyclosporine results in decreased apoptotic process, in Testis, Spermatozoa (PMID 18766458)
- Cyclosporine results in increased apoptotic process, in Eosinophils, Cells, Cultured (PMID 8630077)
- Cyclosporine results in increased apoptotic process, in Neuroglia, Cell Line, Tumor (PMID 10617104)
- Cyclosporine results in increased apoptotic process, in Cerebellar Cortex, Neurons, Cells, Cultured (PMID 17166486)
- Cyclosporine results in increased apoptotic process, in PC12 Cells (PMID 17385075)
- Cyclosporine results in increased apoptotic process, in Kidney (PMID 22343435)
- Cyclosporine results in increased apoptotic process, in Pituitary Gland, Cell Line (PMID 25299210)
- Cyclosporine results in increased apoptotic process, in Testis (PMID 32569592)
- IGF1 protein inhibits the reaction [Cyclosporine results in increased apoptotic process], in Cerebellar Cortex, Neurons, Cells, Cultured (PMID 17166486)
- kenpaullone inhibits the reaction [Cyclosporine results in increased apoptotic process], in Cerebellar Cortex, Neurons, Cells, Cultured (PMID 17166486)
- NGF protein inhibits the reaction [Cyclosporine results in increased apoptotic process], in PC12 Cells (PMID 17385075)
- SB 216763 inhibits the reaction [Cyclosporine results in increased apoptotic process], in PC12 Cells (PMID 17385075)
- Cyclosporine results in increased autophagy, in Pituitary Gland, Cell Line, Tumor (PMID 20136702)
- Melatonin inhibits the reaction [Cyclosporine results in increased autophagy], in Pituitary Gland, Cell Line, Tumor (PMID 20136702)
- Cyclosporine results in increased beta-N-acetylhexosaminidase activity, in Plasma (PMID 16858688)
- Cyclosporine affects bile acid metabolic process, in Hepatocytes, Cells, Cultured (PMID 28161596)
- [Cyclosporine affects bile acid metabolic process] which results in increased abundance of Bile Acids and Salts, in Hepatocytes, Cells, Cultured (PMID 28161596)
- Cyclosporine inhibits the reaction [[Troglitazone results in increased positive regulation of mitochondrial membrane permeability] which results in increased calcium export from the mitochondrion], in Liver, Mitochondria (PMID 31708537)
- Cyclosporine inhibits the reaction [Azathioprine results in increased cell death], in Hepatocytes, Cells, Cultured (PMID 11738103)
- Cyclosporine inhibits the reaction [tetrabromobisphenol A results in increased cell death], in Cerebellum, Neurons, Cells, Cultured (PMID 27718046)
- Cyclosporine inhibits the reaction [tremortin results in increased cell death], in Cerebellum, Neurons, Cells, Cultured (PMID 23313729)
- Bile Acids and Salts affects the reaction [Cyclosporine results in decreased cell population proliferation], in Hepatocytes (PMID 26055650)
- [Calcitriol co-treated with Cyclosporine] results in decreased cell population proliferation, in T-Lymphocytes (PMID 9112343)
- Cyclosporine affects the reaction [manganese chloride results in decreased cell population proliferation], in Astrocytes, Cell Line, Tumor (PMID 21704098)
- [Cyclosporine co-treated with Calcimycin] inhibits the reaction [Tetradecanoylphorbol Acetate results in increased cell population proliferation], in Lymph Nodes, Cell Line, Tumor (PMID 3097147)
- [Cyclosporine co-treated with Calcimycin] results in increased cell population proliferation, in Lymph Nodes, Cell Line, Tumor (PMID 3097147)
- Cyclosporine inhibits the reaction [[Calcimycin co-treated with Tetradecanoylphorbol Acetate] promotes the reaction [PRL protein results in increased cell population proliferation]], in Lymph Nodes, Cell Line, Tumor (PMID 3097147)
- Cyclosporine inhibits the reaction [cypermethrin results in decreased cell population proliferation], in Substantia Nigra, Neurons (PMID 25370934)
- Cyclosporine inhibits the reaction [Lithium results in increased cell population proliferation], in Neuroglia, Cell Line (PMID 21711903)
- Cyclosporine inhibits the reaction [PRL protein results in increased cell population proliferation], in Lymph Nodes, Cell Line, Tumor (PMID 3097147)
- Cyclosporine inhibits the reaction [tetrabromobisphenol A results in decreased cell population proliferation], in Cerebellum, Neurons, Cells, Cultured (PMID 27718046)
- Cyclosporine inhibits the reaction [Tetradecanoylphorbol Acetate promotes the reaction [PRL protein results in increased cell population proliferation]], in Lymph Nodes, Cell Line, Tumor (PMID 3097147)
- Cyclosporine inhibits the reaction [Tetradecanoylphorbol Acetate results in increased cell population proliferation], in Lymph Nodes, Cell Line, Tumor (PMID 3097147)
- Cyclosporine promotes the reaction [Calcimycin inhibits the reaction [PRL protein results in increased cell population proliferation]], in Lymph Nodes, Cell Line, Tumor (PMID 3097147)
- Cyclosporine results in decreased cell population proliferation, in Hepatocytes (PMID 26055650)
- Cyclosporine results in decreased cell population proliferation, in Pituitary Gland, Cell Line (PMID 25299210)
- Cyclosporine results in increased cell population proliferation, in Pancreas, Myofibroblasts (PMID 15001429)
- Cyclosporine results in increased cell population proliferation, in Hepatocytes (PMID 3341550)
- Vitamin E inhibits the reaction [Cyclosporine results in increased cell population proliferation], in Pancreas, Myofibroblasts (PMID 15001429)
- Curcumin inhibits the reaction [[Cyclosporine results in increased cellular response to DNA damage stimulus] which results in increased abundance of 8-Hydroxy-2'-Deoxyguanosine], in Testis (PMID 32569592)
- Cyclosporine results in increased cellular response to DNA damage stimulus, in Testis (PMID 32569592)
- [Cyclosporine results in increased cellular response to DNA damage stimulus] which results in increased abundance of 8-Hydroxy-2'-Deoxyguanosine, in Testis (PMID 32569592)
- nilotinib inhibits the reaction [Cyclosporine results in increased collagen fibril organization], in Liver (PMID 33710703)
- allicin inhibits the reaction [[Cyclosporine affects creatinine metabolic process] which results in increased abundance of Creatinine], in Serum (PMID 27596067)
- Ascorbic Acid inhibits the reaction [Cyclosporine affects creatinine metabolic process], in Serum (PMID 19391111)
- Celecoxib inhibits the reaction [Cyclosporine affects creatinine metabolic process], in Serum (PMID 24462674)
- Cyclosporine affects creatinine metabolic process, in Serum (PMID 19391111, 24462674)
- Cyclosporine affects creatinine metabolic process, in Plasma (PMID 16858688)
- [Cyclosporine affects creatinine metabolic process] which results in increased abundance of Creatinine, in Serum (PMID 27596067)
- S-allylcysteine inhibits the reaction [Cyclosporine affects creatinine metabolic process], in Serum (PMID 19391111)
- Cyclosporine results in increased DNA modification, in Kidney (PMID 29975447)
- [Cyclosporine results in increased DNA modification] which results in increased abundance of 8-Hydroxy-2'-Deoxyguanosine, in Kidney (PMID 29975447)
- Cyclosporine results in increased epoxygenase P450 pathway, in Kidney (PMID 28899749)
- [Cyclosporine results in increased epoxygenase P450 pathway] which results in increased chemical synthesis of 14,15-epoxy-5,8,11-eicosatrienoic acid, in Kidney (PMID 28899749)
- [Cyclosporine results in increased epoxygenase P450 pathway] which results in increased chemical synthesis of 20-hydroxy-5,8,11,14-eicosatetraenoic acid, in Kidney (PMID 28899749)
- Nifedipine affects the reaction [Cyclosporine results in increased epoxygenase P450 pathway], in Kidney (PMID 28899749)
- Nifedipine inhibits the reaction [[Cyclosporine results in increased epoxygenase P450 pathway] which results in increased chemical synthesis of 20-hydroxy-5,8,11,14-eicosatetraenoic acid], in Kidney (PMID 28899749)
- Nifedipine promotes the reaction [[Cyclosporine results in increased epoxygenase P450 pathway] which results in increased chemical synthesis of 14,15-epoxy-5,8,11-eicosatrienoic acid], in Kidney (PMID 28899749)
- Verapamil inhibits the reaction [Cyclosporine results in increased epoxygenase P450 pathway], in Kidney (PMID 28899749)
- Verapamil inhibits the reaction [[Cyclosporine results in increased epoxygenase P450 pathway] which results in increased chemical synthesis of 14,15-epoxy-5,8,11-eicosatrienoic acid], in Kidney (PMID 28899749)
- Verapamil inhibits the reaction [[Cyclosporine results in increased epoxygenase P450 pathway] which results in increased chemical synthesis of 20-hydroxy-5,8,11,14-eicosatetraenoic acid], in Kidney (PMID 28899749)
- Cyclosporine results in decreased glomerular filtration, in Kidney (PMID 2778718)
- Ascorbic Acid inhibits the reaction [Cyclosporine results in decreased glutathione biosynthetic process], in Kidney (PMID 19391111)
- Cyclosporine results in decreased glutathione biosynthetic process, in Kidney (PMID 19391111)
- Quercetin inhibits the reaction [Cyclosporine results in decreased glutathione biosynthetic process], in Liver (PMID 17927767)
- S-allylcysteine inhibits the reaction [Cyclosporine results in decreased glutathione biosynthetic process], in Kidney (PMID 19391111)
- [Vitamin E co-treated with Quercetin] inhibits the reaction [Cyclosporine results in decreased glutathione biosynthetic process], in Liver (PMID 17927767)
- allicin inhibits the reaction [[Cyclosporine affects glutathione metabolic process] which results in decreased abundance of Glutathione], in Kidney (PMID 27596067)
- Cyclosporine affects glutathione metabolic process, in Liver (PMID 33710703)
- [Cyclosporine affects glutathione metabolic process] which results in decreased abundance of Glutathione, in Liver (PMID 33710703)
- [Cyclosporine affects glutathione metabolic process] which results in decreased abundance of Glutathione, in Kidney (PMID 27596067)
- nilotinib inhibits the reaction [[Cyclosporine affects glutathione metabolic process] which results in decreased abundance of Glutathione], in Liver (PMID 33710703)
- Ascorbic Acid inhibits the reaction [Cyclosporine results in decreased glutathione peroxidase activity], in Kidney (PMID 19391111)
- Cyclosporine results in decreased glutathione peroxidase activity, in Liver (PMID 17927767, 33710703)
- Cyclosporine results in decreased glutathione peroxidase activity, in Kidney (PMID 19391111)
- nilotinib inhibits the reaction [Cyclosporine results in decreased glutathione peroxidase activity], in Liver (PMID 33710703)
- S-allylcysteine inhibits the reaction [Cyclosporine results in decreased glutathione peroxidase activity], in Kidney (PMID 19391111)
- Cyclosporine results in decreased glutathione transferase activity, in Liver (PMID 33710703)
- nilotinib inhibits the reaction [Cyclosporine results in decreased glutathione transferase activity], in Liver (PMID 33710703)
- Cyclosporine affects import into cell, in Hepatocytes, Cells, Cultured (PMID 33307820)
- [Cyclosporine affects import into cell] which results in decreased uptake of Taurocholic Acid, in Hepatocytes, Cells, Cultured (PMID 33307820)
- Celecoxib inhibits the reaction [Cyclosporine affects inflammatory response], in Kidney (PMID 24462674)
- Cyclosporine affects inflammatory response, in Kidney (PMID 24462674)
- Cyclosporine results in increased inflammatory response, in Liver (PMID 33710703)
- nilotinib inhibits the reaction [Cyclosporine results in increased inflammatory response], in Liver (PMID 33710703)
- allicin inhibits the reaction [Cyclosporine results in increased lactate dehydrogenase activity], in Serum (PMID 27596067)
- Cyclosporine results in increased lactate dehydrogenase activity, in Serum (PMID 27596067)
- Ascorbic Acid inhibits the reaction [Cyclosporine results in decreased L-ascorbic acid biosynthetic process], in Kidney (PMID 19391111)
- Cyclosporine results in decreased L-ascorbic acid biosynthetic process, in Kidney (PMID 19391111)
- S-allylcysteine inhibits the reaction [Cyclosporine results in decreased L-ascorbic acid biosynthetic process], in Kidney (PMID 19391111)
- Acetylcysteine inhibits the reaction [Cyclosporine results in increased L-aspartate:2-oxoglutarate aminotransferase activity], in Serum (PMID 17461432)
- Ascorbic Acid inhibits the reaction [Cyclosporine results in increased L-aspartate:2-oxoglutarate aminotransferase activity], in Serum (PMID 19391111)
- Cyclosporine results in increased L-aspartate:2-oxoglutarate aminotransferase activity, in Serum (PMID 17461432, 17927767, 33710703)
- Cyclosporine results in increased L-aspartate:2-oxoglutarate aminotransferase activity, in Kidney (PMID 19391111)
- nilotinib inhibits the reaction [Cyclosporine results in increased L-aspartate:2-oxoglutarate aminotransferase activity], in Serum (PMID 33710703)
- [Quercetin co-treated with Vitamin E] inhibits the reaction [Cyclosporine results in increased L-aspartate:2-oxoglutarate aminotransferase activity], in Serum (PMID 17927767)
- Quercetin inhibits the reaction [Cyclosporine results in increased L-aspartate:2-oxoglutarate aminotransferase activity], in Serum (PMID 17927767)
- S-allylcysteine inhibits the reaction [Cyclosporine results in increased L-aspartate:2-oxoglutarate aminotransferase activity], in Serum (PMID 19391111)
- Vitamin E inhibits the reaction [Cyclosporine results in increased L-aspartate:2-oxoglutarate aminotransferase activity], in Serum (PMID 17927767)
- Cyclosporine results in increased leukocyte migration involved in inflammatory response, in Liver (PMID 17927767)
- Quercetin inhibits the reaction [Cyclosporine results in increased leukocyte migration involved in inflammatory response], in Liver (PMID 17927767)
- Vitamin E inhibits the reaction [Cyclosporine results in increased leukocyte migration involved in inflammatory response], in Liver (PMID 17927767)
- Acetylcysteine inhibits the reaction [Cyclosporine results in increased lipid catabolic process], in Liver (PMID 17461432)
- Ascorbic Acid inhibits the reaction [Cyclosporine results in increased lipid catabolic process], in Kidney (PMID 19391111)
- Cyclosporine affects lipid catabolic process, in Liver (PMID 33710703)
- [Cyclosporine affects lipid catabolic process] which results in increased abundance of Malondialdehyde, in Liver (PMID 33710703)
- Cyclosporine inhibits the reaction [cypermethrin results in increased lipid catabolic process], in Substantia Nigra, Neurons (PMID 25370934)
- Cyclosporine inhibits the reaction [Lithium Carbonate results in increased lipid catabolic process], in Myocytes, Cardiac (PMID 27588890)
- Cyclosporine results in increased lipid catabolic process, in Liver (PMID 17461432, 17927767)
- Cyclosporine results in increased lipid catabolic process, in Kidney (PMID 16858688, 19391111)
- Cyclosporine results in increased lipid catabolic process, in Plasma (PMID 16858688)
- nilotinib inhibits the reaction [[Cyclosporine affects lipid catabolic process] which results in increased abundance of Malondialdehyde], in Liver (PMID 33710703)
- [Quercetin co-treated with Vitamin E] inhibits the reaction [Cyclosporine results in increased lipid catabolic process], in Liver (PMID 17927767)
- Quercetin inhibits the reaction [Cyclosporine results in increased lipid catabolic process], in Liver (PMID 17927767)
- S-allylcysteine inhibits the reaction [Cyclosporine results in increased lipid catabolic process], in Kidney (PMID 19391111)
- Vitamin E inhibits the reaction [Cyclosporine results in increased lipid catabolic process], in Liver (PMID 17927767)
- Cyclosporine inhibits the reaction [Acetic Acid results in increased lipid oxidation], in Colon (PMID 26276312)
- Cyclosporine inhibits the reaction [[Acetic Acid results in increased lipid oxidation] which results in increased abundance of Malondialdehyde], in Colon (PMID 26276312)
- Cyclosporine results in increased lipid oxidation, in Kidney (PMID 29975447)
